pi4k2b (ZFIN:ZDB-GENE-070112-990)
GO-CAM causal activity model. Organism: Danio rerio.

Annotated activities:
- pi4k2b acts causally upstream of or within pectoral fin development [mutant phenotype: PMID 24206846]